Caption: See for details of particular enzyme subcellular localization based on experimental and/or sequence evidence. OPPP, oxidative pentose-phosphate pathway. PRPP, phosphoribosyl-pyrophosphate. E4P, Erythrose-4-phosphate. NITR1, nitrite transporter. NIR, nitrite reductase. Amino acids are indicated with the standard three-letter abbreviation code.
Paper: Plastid-localized amino acid biosynthetic pathways of Plantae are predominantly composed of non-cyanobacterial enzymes. Adrian Reyes-Prieto, et al. Sci Rep. 2012;2:955. PMC3518814, F1
Pathway figure: Plastid-localized amino acid biosynthetic pathways of Plantae are predominantly composed of non-cyanobacterial enzymes
